Pathway figure: The proposed genetic interactive network among genetic factors in lignin biosynthesis pathway, which exemplified by S‐lignin biosynthesis
Paper: Genetic architecture underlying the lignin biosynthesis pathway involves noncoding RNAs and transcription factors for growth and wood properties in Populus . Mingyang Quan, et al. Plant Biotechnol J. 2019 Jan;17(1):302-315. PMC6330548, Figure 2
Possible Homo sapiens genes, matched automatically to the figure's text: COMT, CAD, RAN

Caption: The proposed genetic interactive network among genetic factors in lignin biosynthesis pathway, which exemplified by S‐lignin biosynthesis. The red circles represents the lignin biosynthetic genes and blue circles represents lncRNAs, miRNAs and TFs that had epistatic interactions with lignin biosynthetic genes. The blue circles marked ‘L’ depict the lncRNA locus.
